SynGO synapse annotation of Gnaz
Organism: Mus musculus
Type: Gene Ontology causal activity model
Rationale: Figure 3-5: Gαz (GNAZ) and Src were detected in co-immunoprecipitations from synaptosomal membranes prepared, with relative abundances dependant on morphine icv-injection. Pulldown of Gαz identified phosphorylated Src at increased amount after Gαi2 (GNAI2) knockdown. "Notwithstanding, the ex vivo study was also conducted in synaptosomal membranes derived from the cerebral cortex and striatum. Since the results were always comparable, only those results corresponding to PAG membranes are shown in the figures.". Experimental description: M&M: "Male albino CD-1 mice weighing 22-25 g were housed and used ..." Gαz (mouse) shRNA for knockdown; PMID:15617734 Gαz antibody; PMID: 15827571

Annotated activities:
1. activity of Gnaz [RNAi, cell fractionation, direct assay, immunodetection assay, qualitative western immunoblotting: PMID 19446022]
   occurs in: synapse [PMID 19446022]

Gene products: Gnaz